Organism: Kluyveromyces lactis (strain ATCC 8585 / CBS 2359 / DSM 70799 / NBRC 1267 / NRRL Y-1140 / WM37) (Yeast) (Candida sphaerica)

Member: Cytochrome c oxidase subunit 1, gene COX1, UniProt P20386, EC 7.1.1.9
  4 Fe(II)-[cytochrome c] + O2 + 8 H(+)(in) => 4 Fe(III)-[cytochrome c] + 2 H2O + 4 H(+)(out) [RHEA:11436]
  Cofactors: heme, Cu cation
  Location: Mitochondrion inner membrane; Multi-pass membrane protein
  Evidence for the pathway: by similarity
Member: Cytochrome c oxidase subunit 9, mitochondrial, gene COX9 (KLLA0B03289g), UniProt Q6CWK9
  Location: Mitochondrion inner membrane; Single-pass membrane protein
  Function: Component of the cytochrome c oxidase, the last enzyme in the mitochondrial electron transport chain which drives oxidative phosphorylation. The respiratory chain contains 3 multisubunit complexes succinate dehydrogenase (complex II, CII), ubiquinol-cytochrome c oxidoreductase (cytochrome b-c1 complex, complex III, CIII) and cytochrome c oxidase (complex IV, CIV), that cooperate to transfer electrons derived from NADH and succinate to molecular oxygen, creating an electrochemical gradient over the inner membrane that drives transmembrane transport and the ATP synthase. Cytochrome c oxidase is the component of the respiratory chain that catalyzes the reduction of oxygen to water. Electrons originating from reduced cytochrome c in the intermembrane space (IMS) are transferred via the dinuclear copper A center (CU(A)) of subunit 2 and heme A of subunit 1 to the active site in subunit 1, a binuclear center (BNC) formed by heme A3 and copper B (CU(B)). The BNC reduces molecular oxygen to 2 water molecules using 4 electrons from cytochrome c in the IMS and 4 protons from the mitochondrial matrix.
  Evidence for the pathway: by similarity

Pathway: oxidative phosphorylation (energy metabolism) in Kluyveromyces lactis (strain ATCC 8585 / CBS 2359 / DSM 70799 / NBRC 1267 / NRRL Y-1140 / WM37) (Yeast) (Candida sphaerica).
